GPI15 (SGD:S000004983)
Organism: Saccharomyces cerevisiae S288C
Type: Gene Ontology causal activity model

Annotated activities:
- GPI15 acts in GPI anchor biosynthetic process [PMID 11746600]
Other statements:
- GPI15 (contributes to phosphatidylinositol N-acetylglucosaminyltransferase activity) [PMID 11746600]
- GPI15 (located in membrane) [PMID 11746600]
- GPI15 (part of glycosylphosphatidylinositol-N-acetylglucosaminyltransferase (GPI-GnT) complex) [PMID 11746600]